Pathway: dimethylallyl diphosphate biosynthesis
Organism: Acidithiobacillus ferrooxidans (strain ATCC 23270 / DSM 14882 / CIP 104768 / NCIMB 8455) (Ferrobacillus ferrooxidans (strain ATCC 23270))

Class: Isoprenoid biosynthesis

Sub-pathway: dimethylallyl diphosphate from (2E)-4-hydroxy-3-methylbutenyl diphosphate
Step 1 of 1: 4-hydroxy-3-methylbut-2-enyl diphosphate reductase, gene ispH (AFE_3258), UniProt B7JBD6, EC 1.17.7.4
  isopentenyl diphosphate + 2 oxidized [2Fe-2S]-[ferredoxin] + H2O = (2E)-4-hydroxy-3-methylbut-2-enyl diphosphate + 2 reduced [2Fe-2S]-[ferredoxin] + 2 H(+) [RHEA:24488]
  dimethylallyl diphosphate + 2 oxidized [2Fe-2S]-[ferredoxin] + H2O = (2E)-4-hydroxy-3-methylbut-2-enyl diphosphate + 2 reduced [2Fe-2S]-[ferredoxin] + 2 H(+) [RHEA:24825]
  Cofactors: [4Fe-4S] cluster
  Evidence for the pathway: by sequence model
